D-alanine biosynthesis in Mycobacterium tuberculosis (strain ATCC 25618 / H37Rv)

Class: Amino-acid biosynthesis

Sub-pathway: D-alanine from L-alanine
Step 1 of 1: Alanine racemase, gene alr (Rv3423c), UniProt P9WQA9, EC 5.1.1.1
  L-alanine = D-alanine [RHEA:20249] PMID:11267762
  Cofactors: pyridoxal 5'-phosphate
  Regulation: Inhibited by the antituberculous drug D-cycloserine (DCS), which is a structural analog of D-alanine.
  Function: Catalyzes the interconversion of L-alanine and D-alanine. D-alanine plays a key role in peptidoglycan cross-linking.
  Evidence for the pathway: by sequence model
